L-tryptophan biosynthesis in Synechococcus sp. (strain CC9311)

Class: Amino-acid biosynthesis

Sub-pathway: L-tryptophan from chorismate
Step 2 of 5: Anthranilate phosphoribosyltransferase, gene trpD (sync_1637), UniProt Q0I9N0, EC 2.4.2.18
  N-(5-phospho-beta-D-ribosyl)anthranilate + diphosphate = 5-phospho-alpha-D-ribose 1-diphosphate + anthranilate [RHEA:11768]
  Cofactors: Mg(2+)
  Function: Catalyzes the transfer of the phosphoribosyl group of 5-phosphorylribose-1-pyrophosphate (PRPP) to anthranilate to yield N-(5'-phosphoribosyl)-anthranilate (PRA).
  Evidence for the pathway: by sequence model
Step 4 of 5: Indole-3-glycerol phosphate synthase, gene trpC (sync_0751), UniProt Q0IC57, EC 4.1.1.48
  1-(2-carboxyphenylamino)-1-deoxy-D-ribulose 5-phosphate + H(+) = (1S,2R)-1-C-(indol-3-yl)glycerol 3-phosphate + CO2 + H2O [RHEA:23476]
  Evidence for the pathway: by sequence model
Step 5 of 5: Tryptophan synthase beta chain, gene trpB (sync_2633), UniProt Q0I6V1, EC 4.2.1.20
  (1S,2R)-1-C-(indol-3-yl)glycerol 3-phosphate + L-serine = D-glyceraldehyde 3-phosphate + L-tryptophan + H2O [RHEA:10532]
  Cofactors: pyridoxal 5'-phosphate
  Evidence for the pathway: by sequence model
